# phosphoramidate:hexose 1-phosphotransferase
KEGG reaction R08514

## Equation
Phosphoramidate + D-Glucose <=> D-Glucose 1-phosphate + Ammonia

## Compounds
* Ammonia (C00014, NH3)
* D-Glucose (C00031, C6H12O6)
* D-Glucose 1-phosphate (C00103, C6H13O9P)
* Phosphoramidate (C02306, H2PO3NH2)

## Substrate-product pairs
* D-Glucose / D-Glucose 1-phosphate (RC00078)

## Enzymes
* phosphoramidate---hexose phosphotransferase (EC 2.7.1.62)
